Regulon: Glycine regulon
Organism: Shewanella piezotolerans WP3
Source: RegPrecise 3
Regulator type: RNA regulatory element
Size: 1 genes in 1 operons
Method: comparative genomics reconstruction; positions are relative to the first gene's start codon
Biological process: Glycine metabolism
Effector: Glycine
Regulator family: RF00504
Regulog: Glycine - Shewanellaceae

Regulated operons:
- glyP. Element: TGGACGAGCCTCTGG... at -337 (score 59.8). Genes: glyP (swp_4361): Sodium/glycine symporter GlyP.
